# Au+-exporting ATPase
KEGG ortholog K19597
Symbol: golT
EC: 3.6.1.-

Functional classification:
KEGG Orthology (KO) > Not Included in Pathway or Brite > Unclassified: metabolism > Enzymes with EC numbers

Cross-references:
COG: COG2217
TC: 3.A.3.5.20

References:
Checa SK et al. Bacterial sensing of and resistance to gold salts. Mol Microbiol 63:1307-18 (2007) doi:10.1111/j.1365-2958.2007.05590.x
